Terpenoid biosynthesis in Cochliobolus heterostrophus (strain C5 / ATCC 48332 / race O) (Southern corn leaf blight fungus) (Bipolaris maydis)

Class: Secondary metabolite biosynthesis

Member: Ophiobolin F synthase oblA, gene oblA, UniProt M2V8C1, EC 4.2.3.145, 2.5.1.29, 2.5.1.81
  isopentenyl diphosphate + (2E,6E)-farnesyl diphosphate => (2E,6E,10E)-geranylgeranyl diphosphate + diphosphate [RHEA:17653] PMID:27116000
  isopentenyl diphosphate + (2E,6E,10E)-geranylgeranyl diphosphate => (2E,6E,10E,14E)-geranylfarnesyl diphosphate + diphosphate [RHEA:25694] PMID:27116000
  (2E,6E,10E,14E)-geranylfarnesyl diphosphate + H2O => ophiobolin F + diphosphate [RHEA:41552] PMID:27116000
  Cofactors: Mg(2+)
  Evidence for the pathway: curator inference (PMID:27116000)
Member: Cytochrome P450 monooxygenase oblB, gene oblB, UniProt M2V933, EC 1.-.-.-
  ophiobolin F + 4 reduced [NADPH--hemoprotein reductase] + 4 O2 => ophiobolin C + 4 oxidized [NADPH--hemoprotein reductase] + 6 H2O + 4 H(+) [RHEA:66896] PMID:27116000
  Cofactors: heme
  Location: Membrane; Multi-pass membrane protein
  Function: Cytochrome P450 monooxygenase; part of the gene cluster that mediates the biosynthesis of the sesterterpenes ophiobolins, fungal phytotoxins with potential anti-cancer activities (PubMed:27116000). The first step of the pathway is performed by the sesterterpene synthase oblA that possesses both prenyl transferase and terpene cyclase activity, converting isopentenyl diphosphate and dimethylallyl diphosphate into geranylfarnesyl diphosphate (GFPP) and further converting GFPP into ophiobolin F, respectively (By similarity). Other sesterterpenoids (C(25) terpenoids) are found as minor products of oblA (By similarity). The cytochrome P450 monooxygenase oblB then catalyzes a four-step oxidative transformation of ophiobolin F to yield ophiobolin C (PubMed:27116000). The FAD-dependent oxidoreductase oblC might be involved in a later oxidation step that produces ophiobolin A (Probable).
  Evidence for the pathway: curator inference (PMID:27116000)
Member: FAD-dependent oxidoreductase oblC, gene oblC, UniProt M2URK9, EC 1.21.-.-
  Cofactors: FAD
  Function: FAD-dependent oxidoreductase; part of the gene cluster that mediates the biosynthesis of the sesterterpenes ophiobolins, fungal phytotoxins with potential anti-cancer activities (PubMed:27116000). The first step of the pathway is performed by the sesterterpene synthase oblA that possesses both prenyl transferase and terpene cyclase activity, converting isopentenyl diphosphate and dimethylallyl diphosphate into geranylfarnesyl diphosphate (GFPP) and further converting GFPP into ophiobolin F, respectively (By similarity). Other sesterterpenoids (C(25) terpenoids) are found as minor products of oblA (By similarity). The cytochrome P450 monooxygenase oblB then catalyzes a four-step oxidative transformation of ophiobolin F to yield ophiobolin C (PubMed:27116000). The FAD-dependent oxidoreductase oblC might be involved in a later oxidation step that produces ophiobolin A (Probable).
  Evidence for the pathway: curator inference (PMID:27116000)
Member: Preterpestacin I synthase tpcA, gene tpcA, UniProt M2U578, EC 4.2.3.-, 2.5.1.29, 2.5.1.81
  isopentenyl diphosphate + (2E,6E)-farnesyl diphosphate => (2E,6E,10E)-geranylgeranyl diphosphate + diphosphate [RHEA:17653] PMID:29185768
  isopentenyl diphosphate + (2E,6E,10E)-geranylgeranyl diphosphate => (2E,6E,10E,14E)-geranylfarnesyl diphosphate + diphosphate [RHEA:25694] PMID:29185768
  Cofactors: Mg(2+)
  Function: Bifunctional terpene synthase; part of the gene cluster that mediates the biosynthesis of terpestacin (PubMed:29185768). The bifunctional terpene synthase tpcA converts isopentenyl diphosphate (IPP) and dimethylallyl diphosphate (DMAPP) into the sesterterpene preterpestacin I (PubMed:29185768). The C-terminal prenyltransferase (PT) domain of tpcA catalyzes formation of GFPP, whereas the N-terminal terpene cyclase (TC) domain catalyzes the cyclization of GFPP into preterpestacin I (PubMed:29185768). The cytochrome P450 monooxygenase tpcB then hydroxylates preterpestacin I to yield 24-hydroxypreterpstacin I (renamed as preterpestacin II) whereas the cytochrome P450 monooxygenase tpcC further hydroxylates preterpestacin II to yield 16,17-dihydroxypreterpestacin II (renamed as preterpestacin III) (PubMed:29417814). Finally, the FAD-dependent monooxygenase tpcD converts preterpestacin III into terpestacin (PubMed:29417814).
  Evidence for the pathway: experimental (PMID:29185768)
Member: Cytochrome P450 monooxygenase tpcB, gene tpcB, UniProt M2V0Z8, EC 1.-.-.-
  Cofactors: heme
  Function: Cytochrome P450 monooxygenase; part of the gene cluster that mediates the biosynthesis of terpestacin (PubMed:29185768). The bifunctional terpene synthase tpcA converts isopentenyl diphosphate (IPP) and dimethylallyl diphosphate (DMAPP) into the sesterterpene preterpestacin I (PubMed:29185768). The C-terminal prenyltransferase (PT) domain of tpcA catalyzes formation of GFPP, whereas the N-terminal terpene cyclase (TC) domain catalyzes the cyclization of GFPP into preterpestacin I (PubMed:29185768). The cytochrome P450 monooxygenase tpcB then hydroxylates preterpestacin I to yield 24-hydroxypreterpstacin I (renamed as preterpestacin II) whereas the cytochrome P450 monooxygenase tpcC further hydroxylates preterpestacin II to yield 16,17-dihydroxypreterpestacin II (renamed as preterpestacin III) (PubMed:29417814). Finally, the FAD-dependent monooxygenase tpcD converts preterpestacin III into terpestacin (PubMed:29417814).
  Evidence for the pathway: experimental (PMID:29417814)
Member: Cytochrome P450 monooxygenase tpcC, gene tpcC, UniProt M2UJ60, EC 1.-.-.-
  Cofactors: heme
  Location: Membrane; Single-pass membrane protein
  Function: Cytochrome P450 monooxygenase; part of the gene cluster that mediates the biosynthesis of terpestacin (PubMed:29185768). The bifunctional terpene synthase tpcA converts isopentenyl diphosphate (IPP) and dimethylallyl diphosphate (DMAPP) into the sesterterpene preterpestacin I (PubMed:29185768). The C-terminal prenyltransferase (PT) domain of tpcA catalyzes formation of GFPP, whereas the N-terminal terpene cyclase (TC) domain catalyzes the cyclization of GFPP into preterpestacin I (PubMed:29185768). The cytochrome P450 monooxygenase tpcB then hydroxylates preterpestacin I to yield 24-hydroxypreterpstacin I (renamed as preterpestacin II) whereas the cytochrome P450 monooxygenase tpcC further hydroxylates preterpestacin II to yield 16,17-dihydroxypreterpestacin II (renamed as preterpestacin III) (PubMed:29417814). Finally, the FAD-dependent monooxygenase tpcD converts preterpestacin III into terpestacin (PubMed:29417814).
  Evidence for the pathway: experimental (PMID:29417814)
Member: FAD-dependent monooxygenase tpcD, gene tpcD, UniProt M2T7Z1, EC 1.-.-.-
  Cofactors: FAD
  Function: FAD-dependent monooxygenase; part of the gene cluster that mediates the biosynthesis of terpestacin (PubMed:29185768). The bifunctional terpene synthase tpcA converts isopentenyl diphosphate (IPP) and dimethylallyl diphosphate (DMAPP) into the sesterterpene preterpestacin I (PubMed:29185768). The C-terminal prenyltransferase (PT) domain of tpcA catalyzes formation of GFPP, whereas the N-terminal terpene cyclase (TC) domain catalyzes the cyclization of GFPP into preterpestacin I (PubMed:29185768). The cytochrome P450 monooxygenase tpcB then hydroxylates preterpestacin I to yield 24-hydroxypreterpstacin I (renamed as preterpestacin II) whereas the cytochrome P450 monooxygenase tpcC further hydroxylates preterpestacin II to yield 16,17-dihydroxypreterpestacin II (renamed as preterpestacin III) (PubMed:29417814). Finally, the FAD-dependent monooxygenase tpcD converts preterpestacin III into terpestacin (PubMed:29417814).
  Evidence for the pathway: experimental (PMID:29185768)
